Pathway figure: Differential gene expression in the lignin biosynthesis pathway of GhMYB52 Like-knockout cotton
Paper: GhMYB52 Like: A Key Factor That Enhances Lint Yield by Negatively Regulating the Lignin Biosynthesis Pathway in Fibers of Upland Cotton (Gossypium hirsutum L.). Yang Yang, et al. Int J Mol Sci. 2024 May;25(9). PMC11084151, F5
Automatic matches of the figure's words to Homo sapiens gene names (unchecked): SNRNP35, PAM, LRIT1, SHCBP1, PER1, CAD, DFFB, ACOD1, COMT

Caption: Differential gene expression in the lignin biosynthesis pathway of GhMYB52 Like-knockout cotton. This figure illustrates the lignin biosynthesis pathway, with arrows connecting corresponding substrates and products; the abbreviated letters along the arrows represent the enzymes involved in the process. This figure also integrates differentially expressed genes (denoted by colored dots and gene IDs) obtained from the transcriptional profiling data of 16 DPA cotton fiber samples from both the wild type (HM-1) and the GhMYB52 Like mutant (line 377). For robustness, each sample was analyzed using two replicates. Gene expression differences were identified with strict parameters, namely, a minimum count threshold of 5 and an absolute log2 fold change (|log2FC|) of 1 or more, pinpointing the most significantly altered genes in the pathway. The corresponding genes from HM-1 and line 377 are depicted using heatmap dots to illustrate relative transcription levels: within the respective samples, red dots signify higher transcription levels of the gene, while green dots indicate lower expression. This color-coded map facilitates the identification of upregulated and downregulated genes within the pathway, providing insights into the transcriptional reprogramming that occurs in response to the GhMYB52 Like mutation. The full names of the enzymes involved in the pathway are as follows: PAL (Phenylalanine Ammonia-Lyase), C4H (Cinnamic Acid 4-Hydroxylase), 4CL (4-Coumarate-Coenzyme A Ligase), HCT (Hydroxycinnamoyl Transferase), C3H (p-Coumarate 3-Hydroxylase), CcoAOMT (Caffeoyl Coenzyme A 3-O-Methyltransferase), CCR (Cinnamoyl-CoA Reductase), F5H (Ferulate 5-Hydroxylase), COMT (Caffeic Acid O-Methyltransferase), CAD (Cinnamyl Alcohol Dehydrogenase), and PER (Peroxidase). In the pathway diagram presented, the conversion of phenylalanine to 4-coumaroyl CoA—encompassing the initial three steps of lignin synthesis involving PALs, C4Hs, and 4CLs—constitutes a core set of reactions shared by both the phenylpropanoid pathway and the phenylpropanoid–acetate pathway. 4-Coumaroyl CoA can then be converted into lignin monomers through subsequent steps mediated by HCTs or CCRs, or it can undergo derivative transformations via enzymes associated with the phenylpropanoid-acetate pathway. It is commonly understood that in angiosperms, the content of S- and G- lignin monomers is greater than that of H-monomers
